Reaction: alpha-Amino acid <=> 2,3-Ene acid + Ammonia
KEGG reaction R06132

Equation:
alpha-Amino acid <=> 2,3-Ene acid + Ammonia

Compounds:
  Ammonia (C00014, NH3)
  alpha-Amino acid (C05167, C2H4NO2R)
  2,3-Ene acid (C11823, C3H3O2R)

Enzymes:
  serine-sulfate ammonia-lyase (EC 4.3.1.10)
  tyrosine ammonia-lyase (EC 4.3.1.23)
  phenylalanine ammonia-lyase (EC 4.3.1.24)
  phenylalanine/tyrosine ammonia-lyase (EC 4.3.1.25)
  histidine ammonia-lyase (EC 4.3.1.3)
  beta-alanyl-CoA ammonia-lyase (EC 4.3.1.6)
  ethanolamine ammonia-lyase (EC 4.3.1.7)
  glucosaminate ammonia-lyase (EC 4.3.1.9)

Comment:
  general reaction
